One subsystem of iECIAI39_1322, a genome-scale metabolic model of Escherichia coli IAI39: 11 reactions and 10 genes.

1. Phosphoribosylpyrophosphate synthetase, EC 2.7.6.1
   ATP + Alpha-D-Ribose 5-phosphate <=> AMP + H+ + 5-Phospho-alpha-D-ribose 1-diphosphate  (cytosol)
   Genes: prsA [ECIAI39_1543]

2. ATP phosphoribosyltransferase, EC 2.4.2.17
   ATP + 5-Phospho-alpha-D-ribose 1-diphosphate => Diphosphate + 1-(5-Phosphoribosyl)-ATP  (cytosol)
   Genes: hisG [ECIAI39_0999]

3. Phosphoribosyl-ATP pyrophosphatase, EC 3.6.1.31
   H2O + 1-(5-Phosphoribosyl)-ATP => H+ + Diphosphate + 1-(5-Phosphoribosyl)-AMP  (cytosol)
   Genes: hisI [ECIAI39_0992]

4. Phosphoribosyl-AMP cyclohydrolase, EC 3.5.4.19
   H2O + 1-(5-Phosphoribosyl)-AMP => 1-(5-Phosphoribosyl)-5-[(5-phosphoribosylamino)methylideneamino]imidazole-4-carboxamide  (cytosol)
   Genes: hisI [ECIAI39_0992]

5. 1-(5-phosphoribosyl)-5-[(5-phosphoribosylamino)methylideneamino)imidazole-4-carboxamide isomerase, EC 5.3.1.16
   1-(5-Phosphoribosyl)-5-[(5-phosphoribosylamino)methylideneamino]imidazole-4-carboxamide <=> 5-[(5-phospho-1-deoxyribulos-1-ylamino)methylideneamino]-1-(5-phosphoribosyl)imidazole-4-carboxamide  (cytosol)
   Genes: hisA [ECIAI39_0994]

6. Imidazole-glycerol-3-phosphate synthase, EC 4.1.3.-, 2.4.2.-
   L-Glutamine + 5-[(5-phospho-1-deoxyribulos-1-ylamino)methylideneamino]-1-(5-phosphoribosyl)imidazole-4-carboxamide => 5-Amino-1-(5-Phospho-D-ribosyl)imidazole-4-carboxamide + D-erythro-1-(Imidazol-4-yl)glycerol 3-phosphate + L-Glutamate + H+  (cytosol)
   Genes: hisH [ECIAI39_0995] and hisF [ECIAI39_0993]

7. Imidazoleglycerol-phosphate dehydratase, EC 4.2.1.19
   D-erythro-1-(Imidazol-4-yl)glycerol 3-phosphate => H2O + 3-(Imidazol-4-yl)-2-oxopropyl phosphate  (cytosol)
   Genes: hisB [ECIAI39_0996]

8. Histidinol-phosphate transaminase, EC 2.6.1.9
   L-Glutamate + 3-(Imidazol-4-yl)-2-oxopropyl phosphate => 2-Oxoglutarate + L-Histidinol phosphate  (cytosol)
   Genes: hisC [ECIAI39_0997]

9. Histidinol-phosphatase, EC 3.1.3.15
   H2O + L-Histidinol phosphate => L-Histidinol + Phosphate  (cytosol)
   Genes: hisB [ECIAI39_0996]

10. Histidinol dehydrogenase, EC 1.1.1.23
   H2O + L-Histidinol + 2 NAD+ => 3 H+ + L-Histidine + 2 NADH  (cytosol)
   Genes: hisD [ECIAI39_0998]

11. Urocanase, EC 4.2.1.49
   H2O + Urocanate => 4-Imidazolone-5-propanoate  (cytosol)
   Genes: hutU [ECIAI39_0688]

Subsystem: Histidine Metabolism